# 1-Methyl-4-phenylpyridinium
KEGG compound C11310
Also called: N-Methyl-4-phenylpyridine; Cyperquat

[Properties]
Formula: C12H12N
Exact mass: 170.0970
Mol weight: 170.23

[Pathways]
Bile secretion (map04976)
Parkinson disease (map05012)
Pathways of neurodegeneration - multiple diseases (map05022)

[Networks]
Parkinson disease (nt06463)
Pathways of neurodegeneration (nt06466)

[Cross-references]
CAS: 48134-75-4
PubChem: 13485
ChEBI: 173662 641
PDB-CCD: WRF[PDBj]
J-GLOBAL: J21.572D
